Pathway figure: Neddylation pathways influencing NFKB and HIF-1A
Paper: Actions of Adenosine on Cullin Neddylation: Implications for Inflammatory Responses. Valerie F. Curtis, et al. Comput Struct Biotechnol J. 2015;13:273-276. PMC4423527, F1
Candidate Homo sapiens genes, from OCR of the figure and alias matching: CUL1, CUL2, IFNG

Caption: Neddylation pathways influencing NF-κB and HIF-1α. Left, NF-κB pathway: Pro-inflammatory stimuli, such as LPS, facilitate the phosphorylation of IκB, leading to the recognition of p-IκB by the Cul-1–Nedd8–βTRCP complex, culminating in its polyubiquitination and proteasomal degradation. The conjugation of Nedd8 to Cul-1 is required for polyubiquitination and is achieved through a multi-enzyme process wherein DEN-1 cleaves the Nedd8 precursor to its mature form, allowing for conjugation to cullin proteins. Loss of DEN-1, or pharmacological inhibition of Nedd8 conjugation by MLN4924 through inhibition of the Nedd8-activating enzyme (NAE), prevents the activation of Cul-1, preventing the liberation of NF-κB from IκB and quenching pro-inflammatory signaling. The binding of adenosine to adenosine receptors (AdoR) also results in deneddylation of Cul-1. Studies are ongoing regarding a potential regulation of DEN-1 activity by adenosine and AdoR. Right, HIF-1α pathway: In contrast to NF-κB, HIF-1α in its hydroxylated form is degraded by the proteasome after ubiquitination via the Cul-2–Nedd8–pVHL complex. Pharmacological inhibition of Cul-2 neddylation using MLN4924 stabilizes cellular HIF-1α levels, leading to increased transcription of pro-resolving HIF target genes. Loss of DEN-1 also positively influences barrier function of intestinal epithelial cells.
